# Cbln2
Organism: Mus musculus
Protein name: Cerebellin-2

Receptors in cell-cell communication lists:
- Grid2 (Glutamate receptor ionotropic, delta-2): listed by ConnectomeDB2025; PMID 22117778
- Nrxn1 (Neurexin-1): listed by ConnectomeDB2025; PMID 36205393
- Nrxn3 (Neurexin-3): listed by ConnectomeDB2025; PMID 36205393